MNXR164922: arachidonate 15-lipoxygenase

Reaction: O2 (MNXM735438) + N-(5Z,8Z,11Z,14Z-eicosatetraenoyl)-ethanolamine (MNXM737355) = (15S)-hydroperoxyanandamide (MNXM819439)
Mass and charge balanced.
EC numbers: 1.13.11.33 (arachidonate 15-lipoxygenase)

The same reaction in each source database:
- MetaCyc RXN-20575: anandamide + dioxygen => (15S)-hydroperoxyanandamide
